Regulon: TtrR regulon
Organism: Salmonella typhimurium LT2
Source: RegPrecise 3
Regulator type: Transcription factor
Regulation mode: activator
Size: 5 genes in 2 operons
Method: comparative genomics reconstruction; positions are relative to the first gene's start codon
Biological process: Tetrathionate reduction
Effector: Tetrathionate
Regulator family: LuxR
Regulator locus tag: STM1387
Regulog: TtrR - Enterobacteriales

Regulated operons:
- ttrS-ttrR. Site: TCTATTGTGGTTAACCACATACCC at -69 (score 6.5). Genes: ttrS (STM1386): Tetrathionate reduction sensor protein TtrS; ttrR (STM1387): Tetrathionate reduction response regulator protein TtrR, LuxR family.
- ttrB-ttrC-ttrA. Site: GGGTATGTGGTTAACCACAATAGA at -118 (score 6.5). Genes: ttrB (STM1385): Tetrathionate reductase, subunit B; ttrC (STM1384): Tetrathionate reductase subunit C; ttrA (STM1383): Tetrathionate reductase subunit A.
